A lipid-related gene of Macaca mulatta (LIPID MAPS Proteome Database).

KEGG pathways: Glycosaminoglycan biosynthesis - keratan sulfate; Glycosphingolipid biosynthesis - lacto and neolacto series; Glycosphingolipid biosynthesis, neolacto-series, LacCer => nLc4Cer; Metabolic pathways; N-Glycan biosynthesis; Other types of O-glycan biosynthesis
GO function: transferase activity, transferring glycosyl groups (IEA)
GO process: carbohydrate metabolic process (IEA)
GO component: Golgi apparatus (IEA); extracellular vesicular exosome (IEA)
Domains: Beta-1,4-galactosyltransferase; Galactosyltransferase, C-terminal; Galactosyltransferase, N-terminal; Nucleotide-diphospho-sugar transferases

The entry described above is B4GALT3, UDP-Gal:betaGlcNAc beta 1,4- galactosyltransferase, polypeptide 3 (Macaca mulatta).